A biosynthetic gene cluster
Organism: Streptomyces sp. W007 (NCBI taxon 1055352)
Biosynthetic class: PKS
Locus: AGSW01000147.1, positions 118282-139606
Annotation: completeness unknown, quality questionable.

Genes, in cluster order
- SPW_4216 (EHM27493.1; 249 aa, + strand): ABC transporter related protein. predicted role: transport
- SPW_4217 (EHM27494.1; 279 aa, + strand): putative SAM-dependent methyltransferase. predicted role: biosynthetic, additional
- SPW_4218 (EHM27495.1; 146 aa, + strand): hypothetical protein. predicted role: biosynthetic, additional; domains PF07366
- SPW_4219 (EHM27496.1; 268 aa, - strand): putative secreted hydrolase
- SPW_4220 (EHM27497.1; 260 aa, - strand): putative short-chain dehydrogenase/reductase. predicted role: biosynthetic, additional; domain order PKS_KR
- SPW_4221 (EHM27498.1; 221 aa, + strand): two component LuxR family transcriptional regulator. predicted role: regulatory
- SPW_4222 (EHM27499.1; 235 aa, - strand): putative short chain oxidoreductase. predicted role: biosynthetic, additional; domain order PKS_KR
- SPW_4223 (EHM27500.1; 222 aa, - strand): TetR family transcriptional regulator. predicted role: regulatory
- SPW_4224 (EHM27501.1; 470 aa, + strand): putative export protein. predicted role: transport
- SPW_4225 (EHM27502.1; 311 aa, + strand): O-methyltransferase family protein. predicted role: biosynthetic, additional
- SPW_4226 (EHM27503.1; 500 aa, + strand): monooxygenase FAD-binding. predicted role: biosynthetic, additional
- SPW_4227 (EHM27504.1; 99 aa, + strand): polyketide synthesis cyclase. predicted role: biosynthetic, additional
- SPW_4228 (EHM27505.1; 426 aa, + strand): ketoacyl synthase. predicted role: biosynthetic; domain order PKS_KS(Iterative-KS)
- SPW_4229 (EHM27506.1; 406 aa, + strand): chain length determinant protein. predicted role: biosynthetic; domain order PKS_KS(Iterative-KS)
- SPW_4230 (EHM27507.1; 89 aa, + strand): acyl carrier protein. predicted role: biosynthetic, additional; domain order ACP
- SPW_4231 (EHM27508.1; 256 aa, + strand): short-chain dehydrogenase/reductase SDR. predicted role: biosynthetic, additional; domain order PKS_KR
- SPW_4232 (EHM27509.1; 323 aa, + strand): cyclase/dehydrase. predicted role: biosynthetic, additional; domain order Polyketide_cyc2 - Polyketide_cyc2
- SPW_4233 (EHM27510.1; 656 aa, + strand): monooxygenase FAD-binding. predicted role: biosynthetic, additional
- SPW_4234 (EHM27511.1; 254 aa, + strand): putative short chain dehydrogenase. predicted role: biosynthetic, additional; domain order PKS_KR
- SPW_4235 (EHM27512.1; 525 aa, + strand): carboxyl transferase. predicted role: biosynthetic, additional

References: PMID 22536997

This cluster makes kiamycin (MIBiG BGC0000235).

Compounds
- kiamycin: C20H18O4, 322.1205 Da; SMILES COC1=CC=CC2=C1[C@H](O)[C@]1(O)C=CC3=C4[C@@H]1[C@@H]2OC4=CC(C)=C3; bioactivity: cytotoxic; database ids npatlas:NPA02858